Reaction: Propanoyl-CoA + Chenodeoxycholoyl-CoA <-> Coenzyme A + 3alpha,7alpha-Dihydroxy-5beta-cholestanoyl-CoA (SABIO-RK)
Pathways: Primary bile acid biosynthesis
KEGG Reaction: R04546